BioModels BIOMD0000000239: Jiang2007 - GSIS system, Pancreatic Beta Cells

Organism: Homo sapiens
Publication: PMID 17514510
Annotated as: GO:0061178

Jiang2007 - GSIS system, Pancreatic Beta Cells
Description of a core kinetic model of the glucose-stimulated insulin secretion system (GSIS) in pancreatic beta cells.
This model is described in the article:
A kinetic core model of the glucose-stimulated insulin secretion network of pancreatic beta cells.
Jiang N, Cox RD, Hancock JM.
Mamm Genome 2007 Jul; 18(6-7):508-20.
Abstract:
The construction and characterization of a core kinetic model of the glucose-stimulated insulin secretion system (GSIS) in pancreatic beta cells is described. The model consists of 44 enzymatic reactions, 59 metabolic state variables, and 272 parameters. It integrates five subsystems: glycolysis, the TCA cycle, the respiratory chain, NADH shuttles, and the pyruvate cycle. It also takes into account compartmentalization of the reactions in the cytoplasm and mitochondrial matrix. The model shows expected behavior in its outputs, including the response of ATP production to starting glucose concentration and the induction of oscillations of metabolite concentrations in the glycolytic pathway and in ATP and ADP concentrations. Identification of choke points and parameter sensitivity analysis indicate that the glycolytic pathway, and to a lesser extent the TCA cycle, are critical to the proper behavior of the system, while parameters in other components such as the respiratory chain are less critical. Notably, however, sensitivity analysis identifies the first reactions of nonglycolytic pathways as being important for the behavior of the system. The model is robust to deletion of malic enzyme activity, which is absent in mouse pancreatic beta cells. The model represents a step toward the construction of a model with species-specific parameters that can be used to understand mouse models of diabetes and the relationship of these mouse models to the human disease state.
The model reproduces Figure 2 of the paper, and is built using files 'ModelNNT11.xml' and 'changed.m' available from http://www.har.mrc.ac.uk/research/bioinformatics/research_areas/systems_biology.html .
A couple of small errors in the model (in the original SBML file 'ModelNNT11.xml') have been corrected. The errors are:
v44 now produces Pyr rather than PYR
the kinetic law of v27 is now dependent on cytoplasmic (rather than mitochondrial) acetyl CoA and OXA

Compartments: cytoplasm (size 1) GO:0005737; mitochondrial intermembrane space (size 1) GO:0005758; mitochondrial inner membrane (size 1) GO:0005743; mitochondrial matrix (size 1) GO:0005759

Species
- glucose: symbol GLC; in cytoplasm; initial 1.12817e-05; KEGG C00267; CHEBI:17925
- fructose-6-phosphate: symbol F6P; in cytoplasm; initial 0.00065939; KEGG C00085; CHEBI:15946
- fructose-1,6-bisphosphate: symbol FBP; in cytoplasm; initial 7.70135e-06; KEGG C00354; CHEBI:16905
- glyceraldehyde 3-phosphate: symbol GAP; in cytoplasm; initial 1.90919e-06; KEGG C00118; CHEBI:29052
- 1,2-bisphospho-D-glycerate: symbol DPG; in cytoplasm; initial 0.000299109; KEGG C00236; CHEBI:16001
- phosphoenolpyruvate: symbol PEP; in cytoplasm; initial 2.1125e-06; KEGG C00074; CHEBI:18021
- pyruvate [cytoplasm]: symbol PYR_cyt; initial 4.22702e-06; KEGG C00022; CHEBI:32816
- adenine monophosphate: symbol AMP; in cytoplasm; initial 2.61149e-06; KEGG C00020; CHEBI:16027
- lactate: symbol LAC; in cytoplasm; initial 0.00033981; KEGG C00186; CHEBI:422
- glycerol-3-phosphate: symbol G3P; in cytoplasm; initial 0.0076925; KEGG C00093; CHEBI:15978
- dihydrohxyacetone-phosphate: symbol DHAP; in cytoplasm; initial 0.0076925; KEGG C00111; CHEBI:16108
- oxaloacetate [cytoplasm]: symbol OXA_cyt; initial 4e-06; KEGG C00036; CHEBI:30744
- aspartate [cytoplasm]: symbol Asp_cyt; initial 0.00114; KEGG C00049; CHEBI:17053
- glutamate [cytoplasm]: symbol Glu_cyt; initial 0.00303; KEGG C00025; CHEBI:16015
- oxoglutarate [cytoplasm]: symbol OG_cyt; initial 2.1e-05; KEGG C00026; CHEBI:30915
- malate [cytoplasm]: symbol Mal_cyt; initial 0.0005; KEGG C00149; CHEBI:30797
- acetyl CoA [cytoplasm]: symbol Acetyl_CoA_cyt; initial 3e-05; KEGG C00024; CHEBI:15351
- coenzyme A [cytoplasm]: symbol CoA_cyt; initial 0.000272; KEGG C00010; CHEBI:15346
- isocitrate [cytoplasm]: symbol IsoCitcyt; initial 0.00042; KEGG C00311; CHEBI:30887
- citrate [cytoplasm]: symbol Cit_cyt; initial 0.00042; KEGG C00158; CHEBI:30769
- adenine triphosphate [cytoplasm]: symbol ATP_cyt; initial 0.00449064; KEGG C0002
- adenine diphosphate [cytoplasm]: symbol ADP_cyt; initial 0.000108367; KEGG C0008
- NAD: in cytoplasm; initial 0.00362057; CHEBI:15846; KEGG C00003
- NADH [cytoplasm]: symbol NADH_cyt; initial 0.000616118; CHEBI:16908; KEGG C00004
- NADP: symbol NADP_cyt; in cytoplasm; initial 0.00362057; CHEBI:18009; KEGG C00006
- NADPH [cytoplasm]: symbol NADPH_cyt; initial 0.000616118; CHEBI:16474; KEGG C00005
- pyruvate [mitochondrial matrix]: symbol Pyr; initial 0.001025; KEGG C00022; CHEBI:32816
- carbon dioxide: symbol CO2; in mitochondrial matrix; initial 0.00163; KEGG C00011; CHEBI:16526
- coenzyme A [mitochondrial matrix]: symbol CoA; initial 0.000272; KEGG C00010; CHEBI:15346
- acetyl CoA [mitochondrial matrix]: symbol Acetyl_CoA; initial 3e-05; KEGG C00024; CHEBI:15351
- phosphate: symbol Pi; in mitochondrial matrix; initial 0.004; KEGG C00009; CHEBI:18367
- fumarate: symbol Fum; in mitochondrial matrix; initial 6.5e-05; KEGG C00122; CHEBI:18012
- succinyl-CoA: symbol SCoA; in mitochondrial matrix; initial 0.0002941; KEGG C00091; CHEBI:15380
- succinate: symbol Suc; in mitochondrial matrix; initial 0.00295; KEGG C00042; CHEBI:15741
- guanosine triphosphate: symbol GTP; in mitochondrial matrix; initial 0.0045; KEGG C00044; CHEBI:15996
- guanosine diphosphate: symbol GDP; in mitochondrial matrix; initial 0.00045; KEGG C00035; CHEBI:17552
- slanine: symbol Ala; in mitochondrial matrix; initial 0.00344; KEGG C00041; CHEBI:16977
- aspartate [mitochondrial matrix]: symbol Asp; initial 0.00114; KEGG C00049; CHEBI:17053
- glutamate [mitochondrial matrix]: symbol Glu; initial 0.00303; KEGG C00025; CHEBI:16015
- water: symbol H2O; in mitochondrial matrix; initial 0.001; KEGG C00001; CHEBI:15377
- electron transfer flavoprotein (reduced form): symbol ETFred; in mitochondrial matrix; initial 0.00031; KEGG C04570
- electron transfer flavoprotein (oxidised form): symbol ETFox; in mitochondrial matrix; initial 0.00032; KEGG C04253
- FADH2: in mitochondrial matrix; initial 7.2e-05; KEGG C01352; CHEBI:17877
- FAD: in mitochondrial matrix; initial 0.00101; KEGG C00016; CHEBI:16238
- oxoglutarate [mitochondrial matrix]: symbol OG; initial 2.1e-05; KEGG C00026; CHEBI:30915
- malate [mitochondrial matrix]: symbol Mal; initial 0.0005; KEGG C00149; CHEBI:30797
- oxaloacetate [mitochondrial matrix]: symbol OXA; initial 4e-06; KEGG C00036; CHEBI:30744
- citrate [mitochondrial matrix]: symbol Cit; initial 0.00042; KEGG C00158; CHEBI:30769
- isocitrate [mitochondrial matrix]: symbol IsoCit; initial 0.00042; KEGG C00311; CHEBI:30887
- adenine triphosphate [mitochondrial matrix]: symbol ATP; initial 0.0045; KEGG C0002
- adenine diphosphate [mitochondrial matrix]: symbol ADP; initial 0.00045; KEGG C0008
- NADP+: symbol NADP_p; in mitochondrial matrix; initial 0.0101; KEGG C00006; CHEBI:18009
- NADPH [mitochondrial matrix]: initial 7.2e-05; KEGG C00005; CHEBI:16474
- NAD+: symbol NAD_p; in mitochondrial matrix; initial 0.0101; KEGG C00003; CHEBI:15846
- NADH [mitochondrial matrix]: initial 0.00072; KEGG C00004; CHEBI:16908
- ubiquinone: symbol Q; in mitochondrial intermembrane space; initial 0.026; CHEBI:16389; KEGG C00399
- ubiquinol: symbol QH2; in mitochondrial intermembrane space; initial 0.028; CHEBI:17976; KEGG C00390
- ferrocytochrome c: symbol Cytc3p; in mitochondrial intermembrane space; initial 0.003; CHEBI:16928; KEGG C00126
- ferricytochrome c: symbol Cytc2p; in mitochondrial intermembrane space; initial 0.00011; CHEBI:15991; KEGG C00125

Reactions
1. GLCflow: (nothing) => glucose
   rate = CYTOPLASM * (Glc_F * 10^(-3) - GLC) * flow
   with Glc_F = 64.941
2. LACflow: lactate => (nothing)
   rate = CYTOPLASM * LAC * flow
3. GAPflow: glyceraldehyde 3-phosphate => (nothing)
   rate = CYTOPLASM * GAP * flow
4. glucokinase: glucose + adenine triphosphate [cytoplasm] => fructose-6-phosphate + adenine diphosphate [cytoplasm]
   rate = CYTOPLASM * V1 * ATP_cyt * GLC / ((K1GLC + GLC) * (K1ATP + ATP_cyt))
   with V1 = 0.0005, K1GLC = 0.0001, K1ATP = 6.3e-05
   EC 2.7.1.2
5. 6-phosphofructokinase: fructose-6-phosphate + adenine triphosphate [cytoplasm] => fructose-1,6-bisphosphate + adenine diphosphate [cytoplasm]
   modifier: adenine monophosphate (raises the rate)
   rate = CYTOPLASM * V2 * ATP_cyt * F6P^2 / ((K2 * (1 + k2 * (ATP_cyt / AMP)^2) + F6P^2) * (K2ATP + ATP_cyt))
   with V2 = 0.0015, K2 = 1.6e-09, k2 = 0.017, K2ATP = 1e-05
   EC 2.7.1.11
6. fructose-bisphosphate aldolase: fructose-1,6-bisphosphate <=> 2 glyceraldehyde 3-phosphate
   rate = CYTOPLASM * (k3f * FBP - k3b * GAP^2)
   with k3f = 1, k3b = 0.05
   EC 4.1.2.13
7. glyceraldehyde 3-phosphate dehydrogenase: glyceraldehyde 3-phosphate + NAD => 1,2-bisphospho-D-glycerate + NADH [cytoplasm]
   rate = CYTOPLASM * V4 * NAD * GAP / ((K4GAP + GAP) * (K4NAD + NAD))
   with V4 = 0.01, K4GAP = 0.001, K4NAD = 0.001
   EC 1.2.1.12
8. bisphosphoglycerate phosphotase (1/2): 1,2-bisphospho-D-glycerate + adenine diphosphate [cytoplasm] <=> phosphoenolpyruvate + adenine triphosphate [cytoplasm]
   rate = CYTOPLASM * (k5f * DPG * ADP_cyt - k5b * PEP * ATP_cyt)
   with k5f = 1000, k5b = 500
   EC 5.4.2.4, EC 5.4.2.1
9. pyruvate kinase: phosphoenolpyruvate + adenine diphosphate [cytoplasm] => pyruvate [cytoplasm] + adenine triphosphate [cytoplasm]
   rate = CYTOPLASM * V6 * ADP_cyt * PEP / ((K6PEP + PEP) * (K6ADP + ADP_cyt))
   with V6 = 0.01, K6PEP = 0.0002, K6ADP = 0.0003
   EC 2.7.1.40
10. lactate dehydrogenase: pyruvate [cytoplasm] + NADH [cytoplasm] <=> lactate + NAD
   rate = CYTOPLASM * (k8f * NADH_cyt * PYR_cyt - k8b * NAD * LAC)
   with k8f = 1000, k8b = 0.143
   EC 1.1.1.27
11. hidden_1: adenine monophosphate + adenine triphosphate [cytoplasm] <=> 2 adenine diphosphate [cytoplasm]
   rate = CYTOPLASM * (k9f * AMP * ATP_cyt - k9b * ADP_cyt^2)
   with k9f = 10000, k9b = 10000
   GO:0004017
12. pyruvate carrier: pyruvate [cytoplasm] <=> pyruvate [mitochondrial matrix]
   rate = MATRIX * V * PYR_cyt * v8_PYC / (K + PYR_cyt)
   with V = 1e-08, K = 1.5e-07, v8_PYC (PYC) = 0.00033211
   GO:0005477
13. pyruvate dehydrogenase complex: pyruvate [mitochondrial matrix] + coenzyme A [mitochondrial matrix] + NAD+ => carbon dioxide + acetyl CoA [mitochondrial matrix] + NADH [mitochondrial matrix]
   rate = MATRIX * KcF * v9_PDC * Pyr * CoA * NAD_p / (KmC * Pyr * CoA + KmB * Pyr * NAD_p + KmA * CoA * NAD_p + Pyr * CoA * NAD_p + KmA * KmP * Kib * Kic / KmR / Kip / Kiq * Acetyl_CoA * NADH + KmC / Kir * Pyr * CoA * NADH + KmB / Kiq * Pyr * NAD_p * Acetyl_CoA + KmA * KmP * Kib * Kic / KmR / Kip / Kia / Kiq * Pyr * Acetyl_CoA * NADH)
   with KmA = 2.5e-05, KmB = 1.3e-05, KmC = 5e-05, KmP = 5.9e-07, KmR = 6.9e-07, Kia = 0.00055, Kib = 0.0003, Kic = 0.00018, Kip = 6e-05, Kiq = 3.5e-05, Kir = 3.6e-05, KcF = 856, v9_PDC (PDC) = 3.8617e-07
   EC 1.2.4.1
14. citrate synthase: oxaloacetate [mitochondrial matrix] + acetyl CoA [mitochondrial matrix] <=> citrate [mitochondrial matrix] + coenzyme A [mitochondrial matrix]
   rate = MATRIX * V * Acetyl_CoA * OXA * v10_CS / (Acetyl_CoA * OXA + Ka * OXA + Kb * Acetyl_CoA + Kia * Kib)
   with V = 0.005267, Ka = 1.18e-05, Kb = 4.8e-06, Kia = 1e-05, Kib = 4e-06, v10_CS (CS) = 3.8617e-07
   EC 2.3.3.3, EC 2.3.3.1
15. aconitase: citrate [mitochondrial matrix] <=> isocitrate [mitochondrial matrix]
   rate = MATRIX * (KcF * Kp * Cit - KcR * Ks * IsoCit) * v11_ACO / (Ks * IsoCit + Kp * Cit + Ks * Kp)
   with Ks = 0.0005, Kp = 0.00011, KcF = 20.47, KcR = 31.44, v11_ACO (ACO) = 3.8617e-07
   EC 4.2.1.3
16. isocitrate dehydrogenase (NAD+) (alpha/beta/gamma): isocitrate [mitochondrial matrix] + NAD+ => oxoglutarate [mitochondrial matrix] + NADH [mitochondrial matrix]
   modifier: adenine diphosphate [mitochondrial matrix] (raises the rate)
   rate = MATRIX * KcF * v12_IDHa * (IsoCit * IsoCit + b * ADP * IsoCit) / (IsoCit * IsoCit + c * IsoCit + d * ADP + e * ADP * IsoCit + f)
   with KcF = 105, b = 29.6, c = 0.00023, d = 7.8e-05, e = 0.00064, f = 0.00036, v12_IDHa (IDHa) = 3.8617e-07
   EC 1.1.1.41
17. oxoglutarate dehydrogenase complex: oxoglutarate [mitochondrial matrix] + coenzyme A [mitochondrial matrix] + NAD+ => carbon dioxide + succinyl-CoA + NADH [mitochondrial matrix]
   rate = MATRIX * KcF * v14_OGDC * OG * CoA * NAD_p / (KmC * OG * CoA + KmB * OG * NAD_p + KmA * CoA * NAD_p + OG * CoA * NAD_p + KmA * KmP * Kib * Kic / KmR / Kip / Kiq * SCoA * NADH + KmC / Kir * OG * CoA * NADH + KmB / Kiq * OG * NAD_p * SCoA + KmA * KmP * Kib * Kic / KmR / Kip / Kia / Kiq * OG * SCoA * NADH)
   with KmA = 0.00022, KmB = 2.5e-05, KmC = 5e-05, KmP = 0.0003, KmR = 0.0006, Kia = 0.00072, Kib = 0.00074, Kic = 0.0001, Kip = 1.1e-06, Kiq = 8.1e-05, Kir = 2.5e-05, KcF = 177, v14_OGDC (OGDC) = 3.8617e-07
   EC 1.2.4.2
18. succinyl-CoA synthetase: guanosine diphosphate + succinyl-CoA + phosphate <=> succinate + guanosine triphosphate + coenzyme A [mitochondrial matrix]
   rate = MATRIX * (GDP * SCoA * pi - Suc * GTP * CoA / Keq) * (Kc1 * v15_SCS + Kc2 * v15_SCS * (KmC * Suc / KmC2 * Kip + pi / KmC2)) / (Kia * KmB * pi + KmB * GDP * pi + KmA * SCoA * pi + KmC * GDP * SCoA + GDP * SCoA * pi + GDP * SCoA * pi * pi / KmC2 + Kia * KmB * KmC * Suc / Kip + Kia * KmB * KmC * Suc * GTP / Kip / Kiq + Kia * KmB * KmC * Suc * CoA / Kip / Kir + Kia * KmB * Kic * GTP * CoA / KmQ / Kir + Kia * KmB * KmC * Suc * GTP * CoA / Kip / KmQ / Kir + Kia * KmB * KmC * Suc * Suc * GTP * CoA / Kip / KmP2 / KmQ / Kir + Kia * KmB * pi * GTP / Kiq + Kia * KmB * pi * CoA / Kir + Kia * KmB * pi * GTP * CoA / KmQ / Kir + Kia * KmB * pi * Suc * GTP * CoA / KmP2 / KmQ / Kir + KmB * KmC * GDP * Suc / Kip + KmA * KmC * SCoA * Suc / Kip + KmC * GDP * SCoA * Suc / Kip + KmC * GDP * SCoA * pi * Suc / KmC2 / Kip + KmA * SCoA * pi * GTP / Kiq + KmB * GDP * pi * CoA / Kir + KmA * KmC * SCoA * Suc * GTP / Kip / Kiq + KmB * KmC * GDP * Suc * CoA / Kip / Kir)
   with KmA = 5e-06, KmB = 3.5e-05, KmC = 0.00045, KmP = 0.0006, KmQ = 7.5e-06, KmC2 = 0.00045, KmP2 = 0.0006, Keq = 8.375, Kia = 0.0004, Kib = 2e-05, Kic = 3e-05, Kip = 0.07, Kiq = 5e-06, Kir = 6.7e-06, Kc1 = 100, Kc2 = 100, v15_SCS (SCS) = 3.8617e-07
   EC 6.2.1.4
19. succinate dehydrogenase: succinate + ubiquinone <=> fumarate + ubiquinol
   rate = MATRIX * KcF * KcR * v16_SDH * (Suc * Q - Fum * QH2 / Keq) / (KcR * KmS2 * Suc + KcR * KmS1 * Q + KcF * KmP2 * Fum / Keq + KcF * KmP1 * QH2 / Keq + KcR * Suc * Q + KcF * KmP2 * Suc * Fum / (Keq * KiS1) + KcF * Fum * QH2 / Keq + KcR * KmS1 * Q * QH2 / KiP2)
   with KmS1 = 3e-05, KmS2 = 6.9e-05, KmP1 = 3e-07, KmP2 = 1.5e-06, KiS1 = 4.1e-06, KiP2 = 5.6e-06, Keq = 0.037, KcF = 69.3, KcR = 1.73, v16_SDH (SDH) = 9.9211e-05
   EC 1.3.5.1
20. fumarase: fumarate <=> malate [mitochondrial matrix]
   rate = MATRIX * (KcF * Kp * Fum - KcR * Ks * Mal) * v17_FM / (Ks * Mal + Kp * Fum + Ks * Kp)
   with Kp = 2.5e-05, Ks = 5e-06, KcF = 800, KcR = 900, v17_FM (FM) = 3.8617e-07
   EC 4.2.1.2
21. malate dehydrogenase (mitochondrion): malate [mitochondrial matrix] + NAD+ <=> NADH [mitochondrial matrix] + oxaloacetate [mitochondrial matrix]
   rate = MATRIX * (KcF * Mal * NAD_p / KiS1 / KmS2 - KcR * OXA * NADH / KmP1 / KiP2) * v18_MDH / (1 + Mal / KiS1 + KmS1 * NAD_p / KiS1 / KmS2 + KmP2 * OXA / KmP1 / KiP2 + NADH / KiP2 + Mal * NAD_p / KiS1 / KmS2 + KmP2 * Mal * OXA / KiS1 / KmP1 / KiP2 + KmS1 * NAD_p * NADH / KiS1 / KmS2 / KiP2 + OXA * NADH / KmP1 * KiP2 + Mal * NAD_p * OXA / KiS1 / KmS2 / KiP1 + NAD_p * OXA * NADH / KiS2 / KmP1 / KiP2)
   with KmS1 = 7.2e-05, KmS2 = 0.00011, KmP1 = 0.0016, KmP2 = 0.00017, KiS1 = 1.1e-05, KiS2 = 0.0001, KiP1 = 0.0071, KiP2 = 0.0019, KcF = 0.39, KcR = 0.04, v18_MDH (MDH) = 3.8617e-07
   EC 1.1.1.37
22. alanine transaminase: slanine + oxoglutarate [mitochondrial matrix] <=> glutamate [mitochondrial matrix] + pyruvate [mitochondrial matrix]
   rate = MATRIX * KcF * KcR * v20_AlaTA * (Ala * OG - Glu * Pyr / Keq) / (KcR * KmS2 * Ala + KcR * KmS1 * OG + KcF * KmP2 * Glu / Keq + KcF * KmP1 * Pyr / Keq + KcR * Ala * OG + KcF * KmP2 * Ala * Glu / (Keq * KiS1) + KcF * Glu * Pyr / Keq + KcR * KmS1 * OG * Pyr / KiP2)
   with KmS1 = 0.002, KmS2 = 0.0004, KmP1 = 0.032, KmP2 = 0.0004, KiS1 = 0.0087, KiP2 = 0.012, Keq = 0.69, KcF = 337, KcR = 0.15, v20_AlaTA (AlaTA) = 3.8617e-07
   EC 2.6.1.2
23. aspartate transaminase: oxaloacetate [mitochondrial matrix] + glutamate [mitochondrial matrix] <=> aspartate [mitochondrial matrix] + oxoglutarate [mitochondrial matrix]
   rate = MATRIX * KcF * KcR * v21_AspTA * (OXA * Glu - Asp * OG / Keq) / (KcR * KmS2 * OXA + KcR * KmS1 * Glu + KcF * KmP2 * Asp / Keq + KcF * KmP1 * OG / Keq + KcR * OXA * Glu + KcF * KmP2 * OXA * Asp / (Keq * KiS1) + KcF * Asp * OG / Keq + KcR * KmS1 * Glu * OG / KiP2)
   with KmS1 = 0.0009, KmS2 = 0.0001, KmP1 = 4e-05, KmP2 = 0.004, KiS1 = 0.002, KiP2 = 0.0083, Keq = 6.2, KcF = 300, KcR = 1000, v21_AspTA (AspTA) = 3.8617e-07
   EC 2.6.1.1
24. aspartate/glutamate carrier: glutamate [cytoplasm] + aspartate [mitochondrial matrix] <=> aspartate [cytoplasm] + glutamate [mitochondrial matrix]
   rate = MATRIX * (Asp * Glu_cyt / alpha / KiS1 / KiS2 * KcF - Glu * Asp_cyt / beta / KiP1 / KiP2 * KcR) * v22_AGC / (1 + Asp / KiS1 + Glu_cyt / KiS2 + Glu / KiP1 + Asp_cyt / KiP2 + Asp * Glu_cyt / alpha / KiS1 / KiS2 + Glu * Asp_cyt / beta / KiP1 / KiP2 + Glu_cyt * Asp_cyt / gamma / KiS2 / KiP2 + Asp * Glu / delta / KiS1 / KiP1)
   with KiS1 = 8e-05, KiS2 = 0.0032, KiP1 = 0.00018, KiP2 = 0.0028, KcF = 10, KcR = 10, alpha = 1, beta = 1, gamma = 1, delta = 1, v22_AGC (AGC) = 0.00033211
25. NADH:ubiquinone oxidoreductase: NADH [mitochondrial matrix] + ubiquinone <=> NAD+ + ubiquinol
   rate = MATRIX * KcF * KcR * v24_Complex_I * (NADH * Q - NAD_p * QH2 / Keq) / (KcR * KmS2 * NADH + KcR * KmS1 * Q + KcF * KmP2 * NAD_p / Keq + KcF * KmP1 * QH2 / Keq + KcR * NADH * Q + KcF * KmP2 * NADH * NAD_p / (Keq * KiS1) + KcF * NAD_p * QH2 / Keq + KcR * KmS1 * Q * QH2 / KiP2)
   with KmS1 = 9.2e-06, KmS2 = 0.00026, KmP1 = 9.9e-06, KmP2 = 5.9e-05, KiS1 = 2.1e-08, KiP2 = 9.8e-08, Keq = 407.9, KcF = 498, KcR = 229, v24_Complex_I (Complex_I) = 0.00033211
   EC 2.7.4.6
26. ubiquinol:cytochrome c oxidoreductase: ubiquinol + 2 ferrocytochrome c => ubiquinone + 2 ferricytochrome c
   rate = MT_IMS * KcF * v25_Complex_III * QH2 * Cytc3p / ((KmA * Kq2 * Kb2 + KmA * Kq2 * Cytc3p + KcF / k8 * Kq1 * QH2 * Kb1 + KcF / k8 * Kq1 * QH2 * Cytc3p) * Cytc2p + KmA * Cytc3p + KmB * QH2 + QH2 * Cytc3p)
   with KmA = 2.8e-05, KmB = 3e-06, Kb1 = 5.4e-06, Kb2 = 5.7e-06, Kq1 = 2.8e-06, Kq2 = 1.9e-06, k8 = 622.1, KcF = 426.8, v25_Complex_III (Complex_III) = 9.963e-09
   EC 1.10.2.2
27. cytochrome c oxidase: ferricytochrome c => ferrocytochrome c
   rate = MT_IMS * KcF * v26_Complex_IV * Cytc2p / (Ks + Cytc2p)
   with Ks = 0.00011, KcF = 0.000935, v26_Complex_IV (Complex_IV) = 0.002325
   EC 1.9.3.1
28. citrate synthase: citrate [cytoplasm] + coenzyme A [cytoplasm] <=> oxaloacetate [cytoplasm] + acetyl CoA [cytoplasm]
   rate = CYTOPLASM * Kid * Kc * V * Acetyl_CoA_cyt * OXA_cyt * v10_CS / (Acetyl_CoA_cyt * OXA_cyt + Ka * OXA_cyt + Kb * Acetyl_CoA_cyt + Kia * Kib) / (Keq * Kia * Kb)
   with V = 0.004833, Ka = 5e-06, Kb = 4.5e-06, Kc = 3.9e-05, Kia = 5e-06, Kib = 4.5e-06, Kid = 0.0043, Keq = 1.8e+07, v10_CS (CS) = 3.8617e-07
   EC 2.3.3.3, EC 2.3.3.1
29. ATPase complex: adenine diphosphate [mitochondrial matrix] + phosphate <=> adenine triphosphate [mitochondrial matrix] + water
   rate = MATRIX * v28_Complex_V * V * ADP / (Km + ADP + ADP * ADP / Ki)
   with V = 0.075, Km = 0.0045, Ki = 0.047, v28_Complex_V (Complex_V) = 0.0033211
   EC 3.6.1.3, EC 3.6.1.5
30. aconitase: citrate [cytoplasm] <=> isocitrate [cytoplasm]
   rate = CYTOPLASM * (KcF * Kp * Cit_cyt - KcR * Ks * IsoCitcyt) * v29_ACO / (Ks * IsoCitcyt + Kp * Cit_cyt + Ks * Kp)
   with Ks = 0.0005, Kp = 0.00011, KcF = 20.47, KcR = 31.44, v29_ACO (ACO) = 3.8617e-07
   EC 4.2.1.3
31. oxoglutarate carrier: malate [cytoplasm] + oxoglutarate [mitochondrial matrix] <=> oxoglutarate [cytoplasm] + malate [mitochondrial matrix]
   rate = MATRIX * (OG * Mal_cyt / alpha / KiS1 / KiS2 * KcF - Mal * OG_cyt / beta / KiP1 / KiP2 * KcR) * v30_OGC / (1 + OG / KiS1 + Mal_cyt / KiS2 + Mal / KiP1 + OG_cyt / KiP2 + OG * Mal_cyt / alpha / KiS1 / KiS2 + Mal * OG_cyt / beta / KiP1 / KiP2 + Mal_cyt * OG_cyt / gamma / KiS2 / KiP2 + OG * Mal / delta / KiS1 / KiP1)
   with KiS1 = 0.0003, KiS2 = 0.0007, KiP1 = 0.0014, KiP2 = 0.00017, KcF = 3.675, KcR = 4.83, alpha = 1, beta = 1, gamma = 1, delta = 1, v30_OGC (OGC) = 0.00033211
   GO:0015367
32. malate dehydrogenase (cytosol): NADH [cytoplasm] + oxaloacetate [cytoplasm] => malate [cytoplasm] + NAD
   rate = CYTOPLASM * v31_MDH * (k1 * k2 * k3 * k4 * NADH_cyt * OXA_cyt - kminus1 * kminus2 * kminus3 * kminus4 * Mal_cyt * NAD) / (kminus1 * (kminus2 + k3) * k4 + k1 * (kminus2 + k3) * k4 * NADH_cyt + kminus1 * (kminus2 + k3) * kminus4 * NAD + k2 * k3 * k4 * OXA_cyt + kminus1 * kminus2 * kminus3 * Mal_cyt + k1 * k2 * (k3 + k4) * NADH_cyt * OXA_cyt + (kminus1 + kminus2) * kminus3 * kminus4 * Mal_cyt * NAD + k1 + kminus2 + kminus3 * NADH_cyt * Mal_cyt + k1 * k2 * kminus3 * NADH_cyt * OXA_cyt * Mal_cyt + k2 * k3 * kminus4 * OXA_cyt * NAD + k2 * kminus3 * kminus4 * OXA_cyt * Mal_cyt * NAD)
   with k1 = 3.4e+07, k2 = 3.5e+07, k3 = 4650, k4 = 214, kminus1 = 26, kminus2 = 1400, kminus3 = 570000, kminus4 = 260000, v31_MDH (MDH) = 3.8617e-07
   EC 1.1.1.37
33. aspartate transaminase: aspartate [cytoplasm] + oxoglutarate [cytoplasm] <=> oxaloacetate [cytoplasm] + glutamate [cytoplasm]
   rate = CYTOPLASM * KcF * KcR * v32_AspTA * (Asp_cyt * OG_cyt - OXA_cyt * Glu_cyt / Keq) / (KcR * KmS2 * Asp_cyt + KcR * KmS1 * OG_cyt + KcF * KmP2 * OXA_cyt / Keq + KcF * KmP1 * Glu_cyt / Keq + KcR * Asp_cyt * OG_cyt + KcF * KmP2 * Asp_cyt * OXA_cyt / (Keq * KiS1) + KcF * OXA_cyt * Glu_cyt / Keq + KcR * KmS1 * OG_cyt * Glu_cyt / KiP2)
   with KmS1 = 0.0009, KmS2 = 0.0001, KmP1 = 4e-05, KmP2 = 0.004, KiS1 = 0.002, KiP2 = 0.0083, Keq = 6.2, KcF = 300, KcR = 1000, v32_AspTA (AspTA) = 3.8617e-07
   EC 2.6.1.1
34. citrate carrier: citrate [cytoplasm] + malate [mitochondrial matrix] <=> malate [cytoplasm] + citrate [mitochondrial matrix]
   rate = MATRIX * (Cit_cyt * Mal / alpha / KiS1 / KiS2 * KcF - Mal_cyt * Cit / beta / KiP1 / KiP2 * KcR) * v33_CIC / (1 + Cit_cyt / KiS1 + Mal / KiS2 + Mal_cyt / KiP1 + Cit / KiP2 + Cit_cyt * Mal / alpha / KiS1 / KiS2 + Mal_cyt * Cit / beta / KiP1 / KiP2 + Mal * Cit / gamma / KiS2 / KiP2 + Cit_cyt * Mal_cyt / delta / KiS1 / KiP1)
   with KiS1 = 0.00013, KiS2 = 0.00044, KiP1 = 0.00033, KiP2 = 4.18e-05, KcF = 5.6, KcR = 3.5, alpha = 1, beta = 1, gamma = 1, delta = 1, v33_CIC (CIC) = 0.00033211
   GO:0015137
35. ETF:Q oxidoreductase: electron transfer flavoprotein (reduced form) + ubiquinone <=> electron transfer flavoprotein (oxidised form) + ubiquinol
   rate = MATRIX * KcF * KcR * v34_ETF_QO * (ETFred * Q - ETFox * QH2 / Keq) / (KcR * KmS2 * ETFred + KcR * KmS1 * Q + KcF * KmP2 * ETFox / Keq + KcF * KmP1 * QH2 / Keq + KcR * ETFred * Q + KcF * KmP2 * ETFred * ETFox / (Keq * KiS1) + KcF * ETFox * QH2 / Keq + KcR * KmS1 * Q * QH2 / KiP2)
   with KmS1 = 3.1e-07, KmS2 = 3.9e-07, KmP1 = 3.2e-07, KmP2 = 4.2e-09, KiS1 = 3.1e-07, KiP2 = 3e-07, Keq = 0.66, KcF = 78, KcR = 101, v34_ETF_QO = 3.3211e-05
   EC 1.5.5.1
36. glutathione reductase: FADH2 + electron transfer flavoprotein (oxidised form) <=> electron transfer flavoprotein (reduced form) + FAD
   rate = MATRIX * KcF * KcR * v35_ACD * (FADH2 * ETFox - ETFred * FAD / Keq) / (KcR * KiS1 * KmS2 + KcR * KmS2 * FADH2 + KcR * KmS1 * ETFox + KcF * KmP2 * ETFred / Keq + KcF * KmP1 * FAD / Keq + KcR * FADH2 * ETFox + KcF * KmP2 * FADH2 * ETFred / (Keq * KiS1) + KcF * ETFred * FAD / Keq + KcR * KmS1 * ETFox * FAD / KiP2 + KcR * FADH2 * ETFox * ETFred / KiP1 + KcF * ETFox * ETFred * FAD / (KiS2 * Keq))
   with KmS1 = 3.9e-05, KmS2 = 1.2e-07, KmP1 = 1.08e-06, KmP2 = 2.42e-05, KiS1 = 7.6e-05, KiS2 = 2.4e-07, KiP1 = 7.53e-05, KiP2 = 1.19e-05, Keq = 8.99, KcF = 2.18, KcR = 0.3, v35_ACD = 3.3211e-05
   EC 1.8.1.7
37. pyruvate decarboxylase: adenine triphosphate [mitochondrial matrix] + carbon dioxide + pyruvate [mitochondrial matrix] <=> phosphate + adenine diphosphate [mitochondrial matrix] + oxaloacetate [mitochondrial matrix]
   rate = MATRIX * KcF * KcR * v36_PC * (ATP * CO2 * Pyr - pi * ADP * OXA / Keq) / (Kia * KmB * KcR * Pyr + KmC * KcR * ATP * CO2 + KmA * KcR * CO2 * Pyr + KmB * KcR * ATP * Pyr + KcR * ATP * CO2 * Pyr + Kip * KmQ * KcF * OXA / Keq + KmQ * KcF * pi * OXA / Keq + KmP * KcF * ADP * OXA / Keq + KmR * KcF * pi * ADP / Keq + KcF * pi * ADP * OXA / Keq + Kia * KmB * KcR * Pyr * pi / Kip + Kia * KmB * KcR * Pyr * ADP / Kia + Kiq * KmP * KcF * CO2 * OXA / Kib / Keq + Kia * KmP * KcF * ATP * OXA / Kia / Keq + KmA * KcR * ATP * CO2 * OXA / Kir + KmR * KcF * Pyr * pi * ADP / Kic / Keq + KmA * KcR * CO2 * Pyr * ADP / Kiq + KmA * KcR * CO2 * Pyr * pi / Kip + KmP * KcF * CO2 * ADP * OXA / Kib / Keq + KmQ * KcF * CO2 * pi * OXA / Kib / Keq)
   with KmA = 0.00011, KmB = 0.00163, KmC = 0.00037, KmP = 0.016, KmQ = 0.00024, KmR = 5.1e-05, Keq = 9, Kia = 0.00015, Kib = 0.0016, Kic = 0.00013, Kip = 0.0079, Kiq = 0.00019, Kir = 0.00024, KcF = 200, KcR = 20, v36_PC (PC) = 3.8617e-07
   EC 6.4.1.1
38. glycerol-3-phosphate dehydrogenase (FAD dependent): glycerol-3-phosphate + FAD => FADH2 + dihydrohxyacetone-phosphate
   rate = CYTOPLASM * V * v37_GUT2P * G3P / (K + G3P)
   with K = 3.4e-05, V = 3.99e-08, v37_GUT2P (Glycerol-3-phosphate dehydrogenase) = 0.001
   EC 1.1.99.5
39. glycerol-3-phosphate dehydrogenase (NAD+ dependent): NADH [cytoplasm] + dihydrohxyacetone-phosphate => glycerol-3-phosphate + NAD
   rate = CYTOPLASM * V * v38_GUT2P * NADH_cyt / (K + NADH_cyt)
   with K = 34, V = 0.0399, v38_GUT2P (Glycerol-3-phosphate dehydrogenase) = 0.001
   EC 1.1.1.8
40. ATP/ADP carrier: adenine diphosphate [cytoplasm] => adenine diphosphate [mitochondrial matrix]
   rate = MATRIX * V * v40_AAC * ADP_cyt / (K + ADP_cyt)
   with V = 0.1667, K = 0.012, v40_AAC (AAC) = 0.00033211
   GO:0015217
41. cytosolic isocitrate dehydrogenase: isocitrate [cytoplasm] + NADP <=> oxoglutarate [cytoplasm] + NADPH [cytoplasm]
   modifier: carbon dioxide (lowers the rate)
   rate = CYTOPLASM * v41_IDHc * (IsoCitcyt * NADP_cyt / (phi0 * IsoCitcyt * NADP_cyt + phi1 * NADP_cyt + phi2 * IsoCitcyt + phi12) - OG_cyt * NADPH_cyt * CO2 / (phir0 * OG_cyt * NADPH_cyt * CO2 + phir1 * NADPH_cyt * CO2 + phir2 * OG_cyt * CO2 + phir3 * OG_cyt * NADPH_cyt + phir12 * CO2 + phir13 * NADPH_cyt + phir23 * OG_cyt + phir123))
   with phi0 = 0.051, phi1 = 9.5e-08, phi2 = 9.6e-07, phi12 = 9e-08, phir0 = 0.066, phir1 = 3.7e-07, phir2 = 2.9e-05, phir3 = 0.00025, phir12 = 6e-12, phir13 = 1.3e-10, phir23 = 9.4e-08, phir123 = 4.6e-14, v41_IDHc (IDHc) = 3.8617e-07
   EC 1.1.1.42
42. citrate carrier: isocitrate [cytoplasm] + malate [mitochondrial matrix] <=> malate [cytoplasm] + isocitrate [mitochondrial matrix]
   rate = MATRIX * (IsoCitcyt * Mal / alpha / KiS1 / KiS2 * KcF - Mal_cyt * IsoCit / beta / KiP1 / KiP2 * KcR) * v42_CIC / (1 + IsoCitcyt / KiS1 + Mal / KiS2 + Mal_cyt / KiP1 + IsoCit / KiP2 + IsoCitcyt * Mal / alpha / KiS1 / KiS2 + Mal_cyt * IsoCit / beta / KiP1 / KiP2 + Mal * IsoCit / gamma / KiS2 / KiP2 + IsoCitcyt * Mal_cyt / delta / KiS1 / KiP1)
   with KiS1 = 0.00013, KiS2 = 0.00044, KiP1 = 0.00033, KiP2 = 4.18e-05, KcF = 5.6, KcR = 3.5, alpha = 1, beta = 1, gamma = 1, delta = 1, v42_CIC (CIC) = 0.00033211
   GO:0006843
43. ATP/ADP carrier: adenine triphosphate [mitochondrial matrix] => adenine triphosphate [cytoplasm]
   rate = MATRIX * V * v43_AAC * ATP / (K + ATP)
   with V = 1.11667, K = 0.005, v43_AAC (AAC) = 0.00033211
   GO:0005347
44. malate dehydrogenase (oxaloacetate-decarboxylating) (NADP+): malate [cytoplasm] + NADP <=> NADPH [cytoplasm] + pyruvate [cytoplasm]
   rate = CYTOPLASM * v39_MDH * Kcat * Mal_cyt * NADP_cyt / ((Kmal + Mal_cyt) * (Knadp + NADP_cyt))
   with Kcat = 0.333, Kmal = 0.000125, Knadp = 0.011, v39_MDH (MDH) = 3.8617e-07
   EC 1.1.1.40
45. malate dehydrogenase (oxaloacetate-decarboxylating) (NADP+): malate [mitochondrial matrix] + NADP+ <=> NADPH [mitochondrial matrix] + pyruvate [mitochondrial matrix]
   rate = MATRIX * v44_MDH * Kcat * Mal / (Km + Mal)
   with Kcat = 130.5, Km = 0.01295, v44_MDH (MDH) = 3.8617e-07
   EC 1.1.1.40

Parameters
flow = 0.011